Causal activity model. Organism: Danio rerio.

1. activity of ZDB-LINCRNAG-131127-628 [mutant phenotype: PMID 34180064]
   is causally upstream of or within retinal blood vessel morphogenesis [mutant phenotype: PMID 34180064]

Gene products: ZDB-LINCRNAG-131127-628

Model: Retinal vascular integrity enabled by lnc.veal2 Drer